Relations of Homo sapiens MIR146A in Comparative Toxicogenomics Database, through Pathway Commons
This database curates links between chemicals and genes. Its gene-to-gene pairs are inferred by rule, often only because both genes are linked to the same chemical, so the cited papers may not show a direct effect.

MIR146A changes the state of NFKBIA [PMID 30090394].
MIR146A controls expression of CD86 [PMID 35781746, 37326882]; TRAF6 [PMID 30090394].
MIR146A has its expression controlled by CSF2 [PMID 37326882]; HRAS; IL4 [PMID 37326882]; MYD88 [PMID 24863965]; PRKCB [PMID 37326882]; TNF [PMID 37326882].
MIR146A is affected by 1,3-benzothiazole-2-thiol [PMID 37326882]; 17beta-estradiol [PMID 22950660]; 2-(2-amino-3-methoxyphenyl)chromen-4-one [PMID 30619488]; Arsenic Trioxide [PMID 22072212]; Carbon [PMID 26068961]; Glucose [PMID 21682256]; LY294002 [PMID 30619488]; Licochalcone B [PMID 33647349]; N-benzyloxycarbonyl-L-leucyl-L-leucyl-L-leucinal [PMID 32392329]; Resveratrol [PMID 20637737, 22099153]; Zinc deficiency [PMID 22171008, 22689922]; alpha-hexylcinnamaldehyde [PMID 37326882]; aluminium sulfate (anhydrous) [PMID 22099153]; atorvastatin [PMID 20524934]; bisphenol A [PMID 20417706, 22949852]; cadmium atom [PMID 20061215, 36094808]; curcumin [PMID 22099153]; decabromodiphenyl ether [PMID 34166751]; enalapril [PMID 20524934]; eugenol [PMID 37326882]; folic acid [PMID 28752528]; gold molecular entity [PMID 34973136]; hydrogen peroxide [PMID 26339600, 34655286]; hydroquinone [PMID 30090394]; ionomycin [PMID 37326882].
MIR146A is affected by iron(2+) sulfate (anhydrous) [PMID 22099153]; lead(0) [PMID 20061215, 26252056]; lipopolysaccharide [PMID 24863965, 32392329, 35781746]; morphine [PMID 20564181]; ochratoxin A [PMID 30428381]; phorbol 13-acetate 12-myristate [PMID 30090394]; polyphenol [PMID 21682256]; progesterone [PMID 22950660]; pyrrolidine dithiocarbamate [PMID 22099153]; rotenone [PMID 32392329]; silicon dioxide [PMID 34973136]; sirolimus [PMID 30619488]; sodium arsenite [PMID 29207610]; solanine [PMID 34655286]; telmisartan [PMID 20524934]; titanium dioxide [PMID 34973136]; tris(2-butoxyethyl) phosphate [PMID 29024780].